Organism: Arabidopsis thaliana

Reactions catalysed:
NADH => NAD + Hydrogen Ion + 2 Electron
2 Electron + 2 Hydrogen Ion + ubiquinone => an ubiquinol 

Subunits:
NADH-ubiquinone oxidoreductase chain 1 (NAD1, UniProt P92558), EC 1.6.5.3. NADH-ubiquinone oxidoreductase chain 1 is a core component of complex I in oxidative phosphorylation.
NADH-ubiquinone oxidoreductase chain 2 (NAD2, UniProt O05000), EC 1.6.5.3. NADH-ubiquinone oxidoreductase chain 2 is a core component of complex I in oxidative phosphorylation.
NADH-ubiquinone oxidoreductase chain 3 (NAD3, UniProt P92533), EC 1.6.5.3. NADH-ubiquinone oxidoreductase chain 3 is a core component of complex I in oxidative phosphorylation.
NADH-ubiquinone oxidoreductase chain 4 (NAD4, UniProt P93313), EC 1.6.5.3. NADH-ubiquinone oxidoreductase chain 4 is a core component of complex I in oxidative phosphorylation.
NADH-ubiquinone oxidoreductase chain 4L (NAD4L, UniProt Q04614), EC 1.6.5.3. NADH-ubiquinone oxidoreductase chain 4L is a core component of complex I in oxidative phosphorylation.
NADH-ubiquinone oxidoreductase chain 5 (NAD5, UniProt P29388), EC 1.6.5.3. NADH-ubiquinone oxidoreductase chain 5 is a core component of complex I in oxidative phosphorylation.
NADH-ubiquinone oxidoreductase chain 6 (NAD6, UniProt P60497), EC 1.6.5.3. NADH-ubiquinone oxidoreductase chain 6 is a core component of complex I in oxidative phosphorylation.
NADH dehydrogenase [ubiquinone] iron-sulfur protein 1 (EMB1467, UniProt Q9FGI6), EC 1.6.5.3; 1.6.99.3. NADH dehydrogenase [ubiquinone] iron-sulfur protein 1 is the largest core component of complex I in oxidative phosphorylation. It is also a constituent of the iron-sulfur (IP) fragment, and may form a portion of the active site where NADH oxidation takes place.
NADH dehydrogenase [ubiquinone] iron-sulfur protein 2 (NAD7, UniProt P93306), EC 1.6.5.3; 1.6.99.3. NADH dehydrogenase [ubiquinone] iron-sulfur protein 2 is a component of complex I and the iron-sulfur (IP) fragment in oxidative phosphorylation.
NADH dehydrogenase [ubiquinone] iron-sulfur protein 3 (NAD9, UniProt Q95748), EC 1.6.5.3; 1.6.99.3. NADH dehydrogenase [ubiquinone] iron-sulfur protein 3 is a component of complex I and the iron-sulfur (IP) fragment in oxidative phosphorylation.
NADH dehydrogenase [ubiquinone] iron-sulfur protein 4 (FRO1, UniProt Q9FJW4). NADH dehydrogenase [ubiquinone] iron-sulfur protein 4 is an accessory subunit (not involved with catalysis) of complex I in oxidative phosphorylation.
NADH dehydrogenase [ubiquinone] iron-sulfur protein 5-A (At2g47690, UniProt O82238). NADH dehydrogenase [ubiquinone] iron-sulfur protein 5 is an accessory subunit (not involved with catalysis) of complex I in oxidative phosphorylation. In Arabidopsis thaliana, it is encoded by two genes (At2g47690, At3g62790).
NADH dehydrogenase [ubiquinone] iron-sulfur protein 6 (At3g03070, UniProt Q9M9M6). NADH dehydrogenase [ubiquinone] iron-sulfur protein 6 is an accessory subunit (not involved with catalysis) of complex I in oxidative phosphorylation.
NADH dehydrogenase [ubiquinone] iron-sulfur protein 7 (At5g11770, UniProt Q42577), EC 1.6.5.3; 1.6.99.3. NADH dehydrogenase [ubiquinone] iron-sulfur protein 7 is a component of complex I and the iron-sulfur (IP) fragment in oxidative phosphorylation.
NADH dehydrogenase [ubiquinone] iron-sulfur protein 8-A (At1g79010, UniProt Q42599), EC 1.6.5.3; 1.6.99.3. NADH dehydrogenase [ubiquinone] iron-sulfur protein 8 is a component of complex I and the iron-sulfur (IP) fragment in oxidative phosphorylation. In Arabidopsis thaliana, it is encoded by two genes (At1g79010, At1g16700).
NADH dehydrogenase [ubiquinone] flavoprotein 1 (At5g08530, UniProt Q9FNN5), EC 1.6.5.3; 1.6.99.3. NADH dehydrogenase [ubiquinone] flavoprotein 1 is a component of complex I in oxidative phosphorylation and is predicted to be part of the minimal assembly required for catalysis.
NADH dehydrogenase [ubiquinone] flavoprotein 2 (At4g02580, UniProt O22769), EC 1.6.5.3; 1.6.99.3. NADH dehydrogenase [ubiquinone] flavoprotein 2 is a component of complex I in oxidative phosphorylation and is predicted to be part of the minimal assembly required for catalysis.
NADH dehydrogenase [ubiquinone] 1 alpha subcomplex subunit 1 (At3g08610, UniProt Q9C9Z5). NADH dehydrogenase [ubiquinone] 1 alpha subcomplex subunit 1 is an accessory subunit (not involved with catalysis) of complex I in oxidative phosphorylation.
NADH dehydrogenase [ubiquinone] 1 alpha subcomplex subunit 2 (At5g47890, UniProt Q9FIJ2). NADH dehydrogenase [ubiquinone] 1 alpha subcomplex subunit 2 is an accessory subunit (not involved with catalysis) of complex I in oxidative phosphorylation.
NADH dehydrogenase [ubiquinone] 1 alpha subcomplex subunit 5 (At5g52840, UniProt Q9FLX7). NADH dehydrogenase [ubiquinone] 1 alpha subcomplex subunit 5 is an accessory subunit (not involved with catalysis) of complex I in oxidative phosphorylation.
NADH dehydrogenase [ubiquinone] 1 alpha subcomplex subunit 6 (At3g12260, UniProt Q9LHI0). NADH dehydrogenase [ubiquinone] 1 alpha subcomplex subunit 6 is an accessory subunit (not involved with catalysis) of complex I in oxidative phosphorylation.
NADH dehydrogenase [ubiquinone] 1 alpha subcomplex subunit 8-A (At3g06310, UniProt Q9SQT4). NADH dehydrogenase [ubiquinone] 1 alpha subcomplex subunit 8 is an accessory subunit (not involved with catalysis) of complex I in oxidative phosphorylation. In Arabidopsis thaliana, it is encoded by two genes (At3g06310, At5g18800)
NADH dehydrogenase [ubiquinone] 1 alpha subcomplex subunit 9 (At2g20360, UniProt Q9SK66). NADH dehydrogenase [ubiquinone] 1 alpha subcomplex subunit 9 is an accessory subunit (not involved with catalysis) of complex I in oxidative phosphorylation.
NADH dehydrogenase [ubiquinone] 1 alpha/beta subcomplex 1 (MTACP1, UniProt P53665). NADH dehydrogenase [ubiquinone] 1 alpha/beta subcomplex is an accessory subunit (not involved with catalysis) of complex I in oxidative phosphorylation. In Arabidopsis thaliana, it is encoded by two genes (MTACP1, MTACP2).
NADH dehydrogenase [ubiquinone] 1 alpha subcomplex subunit 12 (At3g03100, UniProt Q9M9M9). NADH dehydrogenase [ubiquinone] 1 alpha subcomplex subunit 12 is an accessory subunit (not involved with catalysis) of complex I in oxidative phosphorylation.
NADH dehydrogenase [ubiquinone] 1 alpha subcomplex subunit 13-A (At1g04630, UniProt Q8RWA7). NADH dehydrogenase [ubiquinone] 1 alpha subcomplex subunit 13 is an accessory subunit (not involved with catalysis) of complex I in oxidative phosphorylation. In Arabidopsis thaliana, it is encoded by two genes (At1g04630, At2g33220).
NADH dehydrogenase [ubiquinone] 1 beta subcomplex subunit 7 (At2g02050, UniProt Q9SKC9). NADH dehydrogenase [ubiquinone] 1 beta subcomplex subunit 7 is an accessory subunit (not involved with catalysis) of complex I in oxidative phosphorylation.
NADH dehydrogenase [ubiquinone] 1 beta subcomplex subunit 9 (CIB22, UniProt Q945M1). NADH dehydrogenase [ubiquinone] 1 beta subcomplex subunit 9 is an accessory subunit (not involved with catalysis) of complex I in oxidative phosphorylation.
NADH dehydrogenase [ubiquinone] 1 beta subcomplex subunit 10-A (At1g49140, UniProt Q9M9B4). NADH dehydrogenase [ubiquinone] 1 beta subcomplex subunit 10 is an accessory subunit (not involved with catalysis) of complex I in oxidative phosphorylation. In Arabidopsis thaliana, it is encoded by two genes (At1g49140, At3g18410).

Enzyme or complex: NADH dehydrogenase complex